Curated chemical-gene interactions, Comparative Toxicogenomics Database
Organism: Drosophila melanogaster

The compound analog results in increased activity of protein:
- Cat, Decay, Dronc (PMID 19874832)

The compound analog results in increased expression of protein:
- p53 (PMID 19874832)

Compound: Silver Compounds (MeSH D018030)
